DMGDH (Homo sapiens): relations recorded in Recon X
The pairs below are inferred automatically from reactions and complexes. Any citations are for those, not for the pair itself.

DMGDH catalyses a step that follows the step catalysed by ACADL [PMID 1047780, 1123190, 8973539, 9469587, 9819701, 10407780 and 3 more]; ACADM [PMID 1047780, 1123190, 8973539, 9469587, 9819701, 10407780 and 2 more]; ACADSB [PMID 1047780, 1123190, 8973539, 9469587, 9819701, 10407780 and 2 more]; ACOX1 [PMID 1047780, 1123190, 8973539, 10407780, 10767172, 11135616 and 1 more]; ETFA [PMID 1123190, 3170610, 7601336, 10767172]; ETFB [PMID 1123190, 3170610, 7601336, 10767172]; SDHA [PMID 1123190, 6945861, 10767172]; SDHB [PMID 1123190, 6945861, 10767172]; SDHC [PMID 1123190, 6945861, 10767172]; SDHD [PMID 1123190, 6945861, 10767172].
DMGDH catalyses a step that precedes the step catalysed by PIPOX [PMID 1123190, 6180732, 10444331, 10642506, 10767172]; SARDH [PMID 1123190, 10444331, 10767172, 11231903, 22825317].
DMGDH controls consumption of FAD [PMID 1123190, 10767172]; N,N-dimethylglycine [PMID 1123190, 10767172].
DMGDH controls production of formaldehyde [PMID 1123190, 10767172, 11231903]; sarcosine [PMID 1123190, 10767172].